Decrease, 20-hydroxyecdysone
Key event 2058, AOP-Wiki

Level of organisation: Molecular
Downstream events: Decrease, knickkopf gene

Part of:
- Knickkopf leading to mortality (AOP 467, as molecular initiating event)